MNXR146298: S-(5-deoxy-D-ribos-5-yl)-L-homocysteine homocysteine-lyase

Reaction: D-ribose + L-homocysteine = S-(5-deoxy-D-ribos-5-yl)-L-homocysteine + H2O
Mass and charge balanced.
Compounds:
- D-ribose (MNXM1108051; chebi:47013), C5H10O5, charge 0, SMILES OC[C@H]1OC(O)[C@H](O)[C@@H]1O
- L-homocysteine (MNXM123; chebi:58199), C4H9NO2S, charge 0, SMILES [NH3+][C@@H](CCS)C(=O)[O-]
- S-(5-deoxy-D-ribos-5-yl)-L-homocysteine (MNXM1371358; chebi:58195), C9H17NO6S, charge 0, SMILES [NH3+][C@@H](CCSC[C@H]1OC(O)[C@H](O)[C@@H]1O)C(=O)[O-]
- H2O (WATER; mnx:WATER), H2O, charge 0, SMILES [H]O[H]
EC numbers: 4.4.1.21 (S-ribosylhomocysteine lyase)

The same reaction in each source database:
- ModelSEED rxn00955 (S-(5-deoxy-D-ribos-5-yl)-L-homocysteine homocysteine-lyase; 5-deoxyribos-5-ylhomocysteinase; RHCYS; [(4S)-4,5-dihydroxypentan-2,3-dione-forming]): H2O + S-Ribosylhomocysteine = D-Ribose + Homocysteine
